Relations of Homo sapiens LINC01686 in Comparative Toxicogenomics Database, through Pathway Commons

LINC01686 is affected by S-(1,2-dichlorovinyl)-L-cysteine [PMID 35811015]; formaldehyde [PMID 27905399]; lipopolysaccharide [PMID 35811015].